# Landomycin J <=> Landomycin B
KEGG reaction R09361

Equation:
Landomycin J <=> Landomycin B

Compounds:
* Landomycin B (C18823, C49H64O20)
* Landomycin J (C18824, C43H54O17)

Substrate-product pairs:
* Landomycin B / Landomycin J (RC00049)

Pathways:
* Biosynthesis of type II polyketide products (map01057)

Orthologs:
* D-olivosyltransferase (lndGT1, lanGT1, K15934)

Comment:
* iteratively acting D-olivosyltransferase, lanGT1 (also R09348)

References:
* Luzhetskyy A et al. Iteratively acting glycosyltransferases involved in the hexasaccharide biosynthesis of landomycin A. Chem Biol 12:725-9 (2005) PMID:16039521
